(E)-4-[[3-(acetylhydroxyamino)propyl]-amino]-2-hydroxy-2-[2-[3-[hydroxy(1-oxo-2-decenyl)amino]propyl]amino]-2-oxoethyl]-4-oxobutanoic acid (cpd22604) in ModelSEED biochemistry

formula C24H41N4O9, charge -1, mass 502.0; SMILES CCCCCCC/C=C/C(=O)N(O)CCCNC(=O)CC(O)(CC(=O)NCCCN(O)C(C)=O)C(=O)[O-]; InChIKey WRSKPFYPBJAAEG-FMIVXFBMSA-M

Synonyms: rhizobactin 1021

MetaCyc CPD-1021

Formed in:
- rhizobactin 1021 core + a-lipid-moiety <=> (E)-4-[[3-(acetylhydroxyamino)propyl]-amino]-2-hydroxy-2-[2-[3-[hydroxy(1-oxo-2-decenyl)amino]propyl]amino]-2-oxoethyl]-4-oxobutanoic acid (rxn24206)
Consumed in:
- H2O + (E)-4-[[3-(acetylhydroxyamino)propyl]-amino]-2-hydroxy-2-[2-[3-[hydroxy(1-oxo-2-decenyl)amino]propyl]amino]-2-oxoethyl]-4-oxobutanoic acid => H+ + octanoate + rhizobactin 1021 core (rxn42952)